PCCA
Organism: Homo sapiens

Complexes listed under this subunit:
- PCC: PCCA x6, PCCB x6 [CORUM, ComplexPortal, KEGG-MEDICUS, PDB, SIGNOR, hu.MAP, hu.MAP2; PMID 20725044, 6765947, 14755292, 29033250; PDB:8xl5, PDB:8xl4, PDB:8xl3, PDB:7ybu]